MNXR179432: RXN-292

Reaction: Gibberellin A34 + 2-oxoglutarate + O2 = CO2 + succinate + Gibberellin A34-catabolite
Not balanced or not checked.
Compounds:
- Gibberellin A34 (MNXM1364237; keggC:C11868), C19H24O6, charge 0, SMILES C=C1C[C@]23C[C@H]1CC[C@H]2[C@@]12C[C@H](O)[C@H](O)[C@](C)(C(=O)O1)[C@H]2[C@@H]3C(=O)O
- 2-oxoglutarate (MNXM1368744; chebi:16810), C5H4O5, charge -2, SMILES O=C([O-])CCC(=O)C(=O)[O-]
- O2 (MNXM735438; chebi:15379), O2, charge 0, SMILES O=O
- CO2 (MNXM13; chebi:16526), CO2, charge 0, SMILES O=C=O
- succinate (MNXM25; chebi:30031), C4H4O4, charge -2, SMILES O=C([O-])CCC(=O)[O-]
- Gibberellin A34-catabolite (MNXM8625; chebi:29594), C19H22O6, charge 0, SMILES C=C1C[C@]23C[C@H]1CC[C@H]2C1=CC(=O)[C@H](O)[C@@](C)(C(=O)O)[C@H]1[C@@H]3C(=O)O

The same reaction in each source database:
- ModelSEED rxn30810 (RXN-292; reac_714): O2 + 2-Oxoglutarate + Gibberellin A34 = CO2 + Succinate + Gibberellin A34-catabolite
